OptFlux repository model iVS941: Glycine and Serine Metabolism
Organism: Methanosarcina acetivorans C2A
4 reactions and 8 genes.
The model file names no subsystems; reactions are grouped by the subsystem or pathway that their identifiers have in BiGG, VMH, KEGG or MetaCyc, so a group may be only a fragment of its pathway.

- S 2 Hydroxyglutarate + NAD+ ⇌ 2 Oxoglutarate + H + Nicotinamide adenine dinucleotide reduced in the cytosol. S alpha hydroxyglutarate dehydrogenase (EC 1.1.1.272, 1.1.1.399, 1.1.1.), encoded by MA_RS19105.
- 3 Phospho D glycerate + NAD+ → 3 Phosphohydroxypyruvate + H + Nicotinamide adenine dinucleotide reduced in the cytosol. phosphoglycerate dehydrogenase (EC 1.1.1.95), encoded by serA or MA_RS06920.
- 3 Phosphohydroxypyruvate + L Glutamate → 2 Oxoglutarate + O Phospho L serine in the cytosol. phosphoserine transaminase (EC 2.6.1.52), encoded by MA_RS11965.
- H2O + O Phospho L serine → Phosphate + L Serine in the cytosol. phosphoserine phosphatase L serine (EC 3.1.3.3), encoded by serB or MA_RS23140 or MA_RS03560 or MA_RS16885.

Genes: MA_RS19105, serA, MA_RS06920, MA_RS11965, serB, MA_RS23140, MA_RS03560, MA_RS16885